# Transcription factor RLM1 (RLM1, UniProt Q12224)

Organism: Saccharomyces cerevisiae S288C

## Function
May function as a transcription factor downstream of MPK1 that is subject to activation by the MPK1 mitogen-activated protein kinase pathway. Binds to the DNA sequence 5'-CTA[TA](4)TAG-3'. At least some RML1 target genes are involved in cell wall biosynthesis.

## Regulation
Transcription factor RLM1 activates (+) Protein MLP1